Organism: Homo sapiens
Source: UniProt location, location

Members (18):
1. ABCB6, ATP7A, CANX, CTNS, DCT, DTNBP1, GPNMB, GPR143, MFSD12, MREG, OCA2, RAB32, RAB38, RAB7A, SLC45A2, TPCN2, TYR, TYRP1

Category: Melanosome membrane